Prostate Cancer Therapy Enzalutamide Compared with Abiraterone Acetate/Prednisone Impacts Motivation for Exploration, Spatial Learning and Alters Dopaminergic Transmission in Aged Castrated Mice
The Prostate Cancer Therapy Enzalutamide Compared with Abiraterone Acetate/Prednisone Impacts Motivation for Exploration, Spatial Learning and Alters Dopaminergic Transmission in Aged Castrated Mice. Celeste Nicola, et al. Cancers (Basel). 2021 Jul;13(14):3518. PMC8304001, F1

New generation therapy targeting androgen biosynthesis in addition to androgen deprivation therapy against metastatic castration-resistant prostate cancer: potential mechanisms of action on brain function using a mouse model. Note. (A) Schematic of enzalutamide (ENZ) and abiraterone acetate-prednisone (AAP) as treatment options for metastatic castration-resistant prostate cancer patients and of their sites of action such as prostate tissue, adrenals and potentially the brain. Cytochrome p450c17A1 (CYP17A1), an ER-localized enzyme expressed in both prostate and adrenal glands, and potentially in the human brain, plays a critical role in the androgen biosynthesis pathway. In the adrenals, CYP17A1 catalyzes two critical steps through its 17α-hydroxylase and C17,20-lyase activities. The 17α-hydroxylase activity of CYP17A1 converts pregnenolone to 17α-pregnenolone and progesterone to 17α-progesterone. The C17,20-lyase activity of CYP17A1 converts 17α-hydroxypregnenolone to dehydroepiandrosterone (DHEA) and 17α-hydroxyprogesterone to androstenedione, which are subsequently converted to testosterone and/or 5α-dihydrotestosterone (DHT) by other steroidogenic enzymes. After radical prostatectomy and androgen deprivation therapy, androgens can be mainly synthesized from cholesterol through multiple enzymatic reactions within adrenals. Abiraterone is a novel CYP17A1 inhibitor that acts to inhibit its 17α-hydroxylase and/or C17,20-lyase activities. To ensure a normal mineralocorticoid feedback loop, low doses of prednisone are co-administered with AA in order to suppress ACTH, thereby restoring normal cortisol physiology in patients. ENZ is an irreversible antagonist with high affinity for the AR expressed both in adrenal glands and also within the brain. (B) NGT Hormonal therapy potential action mechanisms on the mouse brain. Representation of ENZ and AAP potential action mechanism in castrated mice illustrating the potential binding of ENZ on AR in the rodent adrenals but also in the brain or the inhibitory action of AAP on CYP17A1 expressed in adrenals and in rodent brain. AA may impact steroidogenesis within adrenals showing the cholesterol transformation into pregnenolone by Cytochrome P450 Family 11 Subfamily A Member 1 (CYP11A1), being metabolized by 3β-hydroxysteroid dehydrogenase (3β-HSD) into progesterone. Through multiple enzymatic reactions within adrenals, progesterone will be transformed in the mineralocorticoid aldosterone. In the upper panel, representative scheme of the steroidogenesis within CNS showing the cholesterol transformation into pregnenolone by Cytochrome P450 Family 11 Subfamily A Member 1 (CYP11A1) in the inner mitochondrial membrane, being metabolized by 3β-hydroxysteroid dehydrogenase (3β-HSD) into progesterone. AAP, by blocking CYP17A1, may impair progesterone transformation into 17-OH-progesterone, 17-OH pregnenolone and Dehydroepiandrosterone (DHEA) as well as transformation of DHEA into androstenedione by 3β-HSD, transformation of androstenedione to testosterone by the 17β-hydroxysteroid dehydrogenase (17β-HSD) and reduction of T to DHT by 5α-reductase (SRD5A). ENZ treatment potentially impairs the binding of T/DHT to AR, the translocation of ligand-activated-AR into the nucleus and its action as a transcription factor when associated with the coenzyme A (CoA). Modulation of AR signaling transduction activated by local synthesis of T or DHT, should thus regulate neurotransmission, neurogenesis, and brain plasticity and selective behavioral responses as activity, emotion, exploration or cognitive functions. 17β-HSD, 17β-hydroxysteroid dehydrogenase; 3β-HSD, 3β-hydroxysteroid dehydrogenase; AAP, abiraterone acetate-prednisone; ACTH, Adrenocorticotropic hormone; AR, androgen receptor; CNS, central nervous system; CoA, coenzyme A; CYP11A1, Cytochrome P450 Family 11 Subfamily A Member 1; CYP17A1, cytochrome P450 family 17 subfamily A member 17; DHEA, dehydroepiandrosterone; DHT, dihydrotestosterone; ENZ, enzalutamide; ER, estrogen receptor; NGT, new generation hormone therapy; SRD5A, 5α-reductase.

Text mining of the figure suggests these Homo sapiens genes: AR, CYP17A1, CYP11A1, SULT2A1, STS
